Organism: Arabidopsis thaliana (Mouse-ear cress)

Member: Succinate-semialdehyde dehydrogenase, mitochondrial, gene ALDH5F1 (At1g79440), UniProt Q9SAK4, EC 1.2.1.24
  succinate semialdehyde + NAD(+) + H2O = succinate + NADH + 2 H(+) [RHEA:13217] PMID:10517851
  Regulation: Competitive inhibition by NADH. Inhibited by ATP, ADP and AMP. Redox-regulated. Inhibited under oxidizing conditions (By similarity).
  Location: Mitochondrion matrix
  Evidence for the pathway: experimental (PMID:10517851)

Pathway: 4-aminobutanoate degradation (amino-acid degradation) in Arabidopsis thaliana (Mouse-ear cress).
